# ZNF383 protein (gene ZNF383, UniProt A6QQH4, BMDBP01730)

Organism: Bos taurus
Type: enzyme
General function: Involved in nucleic acid binding

## Associated metabolites
trans-Aconitic acid; Zinc